Cell death signalling regulated by the Bcl2 family
Bcl2 family proteins in carcinogenesis and the treatment of cancer. Anna Frenzel, et al. Apoptosis. ;14(4):584-596. PMC3272401, F1

Cell death signalling regulated by the Bcl2 family. Prosurvival-members of the Bcl2 family preserve mitochondrial integrity by preventing activation of Bax and/or Bak until neutralised by BH3-only proteins. This leads to mitochondrial outer membrane permabilization, release of apoptogenic factors, including cytochrome c, required for apoptosome formation and activation of the caspase cascade. Activation of death receptors can licence the mitochondrial apoptosis pathway by caspase-8 mediated cleavage of Bid into tBid, connecting the extrinsic with the intrinsic apoptosis pathway in an amplification loop

Possible Homo sapiens genes, matched automatically to the figure's text: BID, BAX, BCL2, BECN1, CASP1, CASP2, CASP4, CASP5, CASP6, CASP8, CASP9, CASP10, CASP12, CASP14, CASP3, CASP7, CUX1, CYTIP, CRTAP
